MNXR185392: 25S rRNA (adenine(2142)-N(1))-methyltransferase

Reaction: S-adenosyl-L-homocysteine + tRNA containing N1-methyladenine = S-adenosyl-L-methionine + adenine1408 in 16S rRNA
Not balanced or not checked.
Compounds:
- S-adenosyl-L-homocysteine (MNXM1102167; chebi:57856), C14H20N6O5S, charge 0, SMILES NC1=NC=NC2=C1N=CN2[C@@H]1O[C@H](CSCC[C@H]([NH3+])C(=O)[O-])[C@@H](O)[C@H]1O
- tRNA containing N1-methyladenine (MNXM9187; keggC:C04156), C21H32N5O19P3*2, charge 0, SMILES [*][C@@H]1O[C@H](COP(=O)(O)O[C@H]2[C@@H](O)[C@H](N3C=NC4=C3N=CN(C)C4=N)O[C@@H]2COP(=O)(O)O[C@H]2[C@@H](O)[C@H]([*])O[C@@H]2COP(=O)(O)O)[C@@H](O)[C@H]1O
- S-adenosyl-L-methionine (MNXM1363767; chebi:59789), C15H23N6O5S, charge 1, SMILES C[S+](CC[C@H]([NH3+])C(=O)[O-])C[C@H]1O[C@@H](N2C=NC3=C2N=CN=C3N)[C@H](O)[C@@H]1O
- adenine1408 in 16S rRNA (MNXM14028; metacycM:16S-rRNA-adenine1408), C10H11N5O10P2*2, charge -2, SMILES [*]OP(=O)([O-])OC[C@H]1O[C@@H](N2C=NC3=C(N)N=CN=C32)[C@H](O)[C@@H]1OP(=O)([O-])O[*]
EC numbers: 2.1.1.286 (25S rRNA (adenine(2142)-N(1))-methyltransferase); 2.1.1.287 (25S rRNA (adenine(645)-N(1))-methyltransferase)

The same reaction in each source database:
- ModelSEED rxn43822: S-Adenosyl-L-methionine + 16S-rRNA-adenine1408 = S-Adenosyl-homocysteine + H+ + tRNA containing N1-methyladenine
